Organism: Homo sapiens
Source: DIANA-TarBase

Experimentally supported targets (2):
EIF3B, KDM5A

microRNA: hsa-miR-4707-5p
